Protein lipoylation via endogenous pathway in Orientia tsutsugamushi (strain Ikeda) (Rickettsia tsutsugamushi)

Class: Protein modification

Sub-pathway: protein N(6)-(lipoyl)lysine from octanoyl-[acyl-carrier-protein]
Step 1 of 2: Octanoyltransferase, gene lipB (OTT_0672), UniProt B3CRE6, EC 2.3.1.181
  octanoyl-[ACP] + L-lysyl-[protein] = N(6)-octanoyl-L-lysyl-[protein] + holo-[ACP] + H(+) [RHEA:17665]
  Location: Cytoplasm
  Evidence for the pathway: by sequence model
Step 2 of 2: Lipoyl synthase, gene lipA (OTT_0086), UniProt B3CQP5, EC 2.8.1.8
  [[Fe-S] cluster scaffold protein carrying a second [4Fe-4S](2+) cluster] + N(6)-octanoyl-L-lysyl-[protein] + 2 oxidized [2Fe-2S]-[ferredoxin] + 2 S-adenosyl-L-methionine + 4 H(+) = [[Fe-S] cluster scaffold protein] + N(6)-[(R)-dihydrolipoyl]-L-lysyl-[protein] + 4 Fe(3+) + 2 hydrogen sulfide + 2 5'-deoxyadenosine + 2 L-methionine + 2 reduced [2Fe-2S]-[ferredoxin] [RHEA:16585]
  Cofactors: [4Fe-4S] cluster
  Location: Cytoplasm
  Function: Catalyzes the radical-mediated insertion of two sulfur atoms into the C-6 and C-8 positions of the octanoyl moiety bound to the lipoyl domains of lipoate-dependent enzymes, thereby converting the octanoylated domains into lipoylated derivatives.
  Evidence for the pathway: by sequence model
